Reaction: NADH + H+ + L-Idose <-> NAD+ + Idositol (SABIO-RK)
MetaNetX Reaction: MNXR133479

Candida intermedia: aldehyde reductase (EC 1.1.1.21). Source: Multiple forms of xylose reductase in Candida intermedia: comparison of their functional properties using quantitative structure-activity relationships, steady-state kinetic analysis, and pH studies (PMID 14690376).
  - L-Idose + NADH + H+ => Idositol + NAD+; kcat/Km(L-Idose) 1.82e+06 M^-1 s^-1, concentration(NADH) 0.00022 M